EC 1.16.1.9, ferric-chelate reductase (NADPH) (SABIO-RK enzyme)
Other names: Fe(II):NADP+ oxidoreductase; ferric chelate reductase (ambigous); iron chelate reductase (ambigous); NADPH:Fe3+-EDTA reductase; ferric reductase, NADPH-dependent; yqjH (gene name)
Class: Oxidoreductases > Oxidizing metal ions > With NAD(+) or NADP(+) as acceptor

Reactions measured:
- NADPH + 2 Fe3+ <-> H+ + NADP+ + 2 Fe2+